Curated chemical-gene interactions, Comparative Toxicogenomics Database
Organism: Larus hyperboreus

The compound binds to protein:
- TTR (PMID 19033396)

Interactions in context:
- [2,2',4,4'-tetrabromodiphenyl ether analog binds to TTR protein] inhibits the reaction [the compound binds to TTR protein] (PMID 19033396)
- [2,2',4,4'-tetrabromodiphenyl ether binds to TTR protein] inhibits the reaction [the compound binds to TTR protein] (PMID 19033396)
- [Polychlorinated Biphenyls binds to TTR protein] inhibits the reaction [the compound binds to TTR protein] (PMID 19033396)

Compound: Thyroxine (MeSH D013974)
